A KEGG ortholog group

Pathways
- DNA replication (map03030)
- Base excision repair (map03410)
- Non-homologous end-joining (map03450)

Functional classification
- KEGG Orthology (KO) > Brite Hierarchies > Protein families: genetic information processing > DNA replication proteins
- KEGG Orthology (KO) > Brite Hierarchies > Protein families: genetic information processing > DNA repair and recombination proteins
- KEGG Orthology (KO) > Brite Hierarchies > Protein families: signaling and cellular processes > Exosome
- DNA replication proteins > Eukaryotic type > DNA Replication Elongation Factors > Other elongation factors
- DNA replication proteins > Prokaryotic type > DNA Replication Elongation Factors > Elongation factors (archaeal) > Other elongation factors
- DNA repair and recombination proteins > Eukaryotic type > SSBR (single strand breaks repair) > BER (base exicision repair) > Long Patch-BER factors
- Exosome > Exosomal proteins > Exosomal proteins of haemopoietic cells  (B-cell, T-cell, DC-cell, reticulocyte, and mast cell)

This ortholog is flap endonuclease-1.
KEGG ortholog K04799
Symbol: FEN1, RAD2
EC: 3.1.-.-

Genes in model organisms
- Homo sapiens (human): FEN1
- Mus musculus (house mouse): Fen1
- Drosophila melanogaster (fruit fly): Fen1
- Caenorhabditis elegans (nematode): crn-1
- Saccharomyces cerevisiae (budding yeast): RAD27
- Arabidopsis thaliana (thale cress): AT5G26680
- Rattus norvegicus (rat): Fen1
- Danio rerio (zebrafish): fen1, zgc:110269
- Schizosaccharomyces pombe (fission yeast): rad2
- Oryza sativa japonica (Japanese rice): FEN1B, FEN1A

Cross-references
- COG: COG0258
- GO: 0017108 0008409

References
- Guo Z et al. Nucleolar localization and dynamic roles of flap endonuclease 1 in ribosomal DNA replication and damage repair. Mol Cell Biol 28:4310-9 (2008) doi:10.1128/MCB.00200-08
- Guo Z et al. Methylation of FEN1 suppresses nearby phosphorylation and facilitates PCNA binding. Nat Chem Biol 6:766-73 (2010) doi:10.1038/nchembio.422
